Olfr530 (MGI:MGI:3030364)
Organism: Mus musculus
Type: Gene Ontology causal activity model

Annotated activities:
- Or12j3 acts causally upstream of or within sensory perception of smell [PMID 14611657]
- Or12j3 acts causally upstream of or within G protein-coupled receptor signaling pathway [PMID 14611657]
- Or12j3 has olfactory receptor activity [PMID 14611657]
Other statements:
- Or12j3 (located in membrane) [PMID 14611657]